Siroheme biosynthesis in Salmonella paratyphi A (strain ATCC 9150 / SARB42)

Class: Porphyrin-containing compound metabolism

Sub-pathway: precorrin-2 from uroporphyrinogen III
Step 1 of 1: Siroheme synthase, gene cysG (SPA3343), UniProt Q5PLV8, EC 2.1.1.107, 1.3.1.76, 4.99.1.4
  uroporphyrinogen III + 2 S-adenosyl-L-methionine = precorrin-2 + 2 S-adenosyl-L-homocysteine + H(+) [RHEA:32459]
  precorrin-2 + NAD(+) = sirohydrochlorin + NADH + 2 H(+) [RHEA:15613]
  siroheme + 2 H(+) = sirohydrochlorin + Fe(2+) [RHEA:24360]
  Evidence for the pathway: by sequence model

Sub-pathway: sirohydrochlorin from precorrin-2
Step 1 of 1: Siroheme synthase, gene cysG (SPA3343), UniProt Q5PLV8, EC 2.1.1.107, 1.3.1.76, 4.99.1.4
  uroporphyrinogen III + 2 S-adenosyl-L-methionine = precorrin-2 + 2 S-adenosyl-L-homocysteine + H(+) [RHEA:32459]
  precorrin-2 + NAD(+) = sirohydrochlorin + NADH + 2 H(+) [RHEA:15613]
  siroheme + 2 H(+) = sirohydrochlorin + Fe(2+) [RHEA:24360]
  Evidence for the pathway: by sequence model

Sub-pathway: siroheme from sirohydrochlorin
Step 1 of 1: Siroheme synthase, gene cysG (SPA3343), UniProt Q5PLV8, EC 2.1.1.107, 1.3.1.76, 4.99.1.4
  uroporphyrinogen III + 2 S-adenosyl-L-methionine = precorrin-2 + 2 S-adenosyl-L-homocysteine + H(+) [RHEA:32459]
  precorrin-2 + NAD(+) = sirohydrochlorin + NADH + 2 H(+) [RHEA:15613]
  siroheme + 2 H(+) = sirohydrochlorin + Fe(2+) [RHEA:24360]
  Evidence for the pathway: by sequence model
